Pathway figure: Present and Future Research on Anal Squamous Cell Carcinoma
Paper: Present and Future Research on Anal Squamous Cell Carcinoma. Laurie Spehner, et al. Cancers (Basel). 2021 Aug;13(15):3895. PMC8345786, F1

Caption: Involvement of COX2/PGE2 pathway in the regulation and differentiation of MDSC. The tumor microenvironment promotes the production of COX2 promoting the synthesis of PGE2. EP4 receptor expressed on MDSC can bind PGE2 and induced arginase-1 (Arg1) production. Arg1 accelerates l-arginine consumption, resulting in suppression of T-cell proliferation. Abbreviations: Arg1, arginase; BM, bone marrow; and PGH2, prostaglandin H2.
